OptFlux repository model iCY1106: Biosynthesis of other secondary metabolites:Betalain biosynthesis
Organism: an organism that the file does not name
1 reaction and 1 gene.

1. 4,5-DOPA dioxygenase extradiol (MAL0858), EC 1.13.11.-
   oxygen + 3,4-Dihydroxy-L-phenylalanine -> 4,5-seco-Dopa  (cytoplasm)
   Genes: MA-189-505